MNXR132232: geranylgeranyl diphosphate synthase

Reaction: 3 diphosphate + (2E,6E,10E)-geranylgeranyl diphosphate = dimethylallyl diphosphate + 3 isopentenyl diphosphate
Mass and charge balanced.
EC numbers: 2.5.1.29 (geranylgeranyl diphosphate synthase)

The same reaction in each source database:
- SABIO-RK 13679: Dimethylallyl diphosphate + 3 Isopentenyl diphosphate = 3 Diphosphate + Geranylgeranyl diphosphate
